Pathway figure: Impact of Drp1-Mediated Mitochondrial Dynamics on T Cell Immune Modulation
Paper: Impact of Drp1-Mediated Mitochondrial Dynamics on T Cell Immune Modulation. Jun Song, et al. Front Immunol. 2022;13:873834. PMC9008543, F2

Caption: A schematic diagram of T cell depletion caused by continuous antigen stimulation and PD-1. Continuous antigen stimulation increased the level of glycolysis in T cells and inhibited beta-oxidation in these cells. The decrease in oxidative phosphorylation indirectly increases the level of glycolysis. In addition, continuous antigen stimulation not only directly increases the levels of intracellular ROS and NFAT, but also increases the level of intracellular calcium, resulting in the accumulation of intracellular ROS indirectly. High levels of ROS affect the synthesis of ATP, thereby affecting the synthesis of DNA in T cells. Activation of the PD-1 signal pathway inhibits the transcription of PGC-1 α, resulting in an increase in the level of ROS. The PD-1 signal pathway also inhibits the phosphorylation of Drp11 at Ser616. Continuous antigen stimulation cooperates with the PD-1 signaling pathway to prevent mitochondrial autophagy and self-renewal, resulting in the accumulation of dysfunctional mitochondria in T cells.
